Effect of berberine on global modulation of lncRNAs and mRNAs expression profiles in patients with stable coronary heart disease
Effect of berberine on global modulation of lncRNAs and mRNAs expression profiles in patients with stable coronary heart disease. Ye-Chen Han, et al. BMC Genomics. 2022;23:400. PMC9134690, F3

Construction of protein-protein interaction network. A PPI network of SALL4, DDIT3, ESR1 and their interacting proteins. The red dots and green dots represent represent up-regulated and down-regulated DE mRNAs and TFs, respectively. Solid lines represent positive relationship and dash lines represent negative relationship; Line thickness represents combine score. B Network of Reactome pathways and enriched proteins. Blue diamond represents pathway; Red and green elipse represents up-regulated and down-regulated mRNAs, respectively. PPI, protein-protein interaction; DDIT3, DNA damage inducible transcript 3; SALL4, sal-like protein 4; ESR1, estrogen receptor alpha gene; TF, transcription factor

Automatic matches of the figure's words to Homo sapiens gene names (unchecked): RAN, RNMT, RPS6KA3, EHMT1, MED18, SNRPN, PRPF31, DDX5, PRPF8, CEBPB, DDIT3, POLR2K, SNRNP200, GRIP1, POLR2G, EED, POLL, POLI, USF1, POLR2E, ESR1, SALL4, ATN1, PSMC1, CHD4, SNRPF, UBE2M, SNRPE, PCF11, PSMA2, NEDD8, PSMD10, PDIA2, AXIN1, HNRNPA0, HDAC9, PBX1, PSMB8
